Sonesitatug vedotin (USAN/INN)
KEGG drug D13164

Properties
Formula: C6778H10448N1760O2100S40
Exact mass: 151379.3697
Mol weight: 151472.67
Type: Antibody-drug conjugate

Efficacy
Antineoplastic

Targets
CLDN18
TUBB

Pathways of the targets
Cell adhesion molecule (CAM) interaction (hsa04514)
Tight junction (hsa04530)
Leukocyte transendothelial migration (hsa04670)

Classification
Target-based classification of drugs > Cell surface molecules and ligands > Other cell surface molecules > Other > CLDN18
Target-based classification of drugs > Not elsewhere classified > Cellular process > Cytoskeleton > TUBB

Cross-references
CAS: 2813237-93-1
PubChem: 519518014
